EC 2.6.1.62, adenosylmethionine---8-amino-7-oxononanoate transaminase (SABIO-RK enzyme)
Other names: S-adenosyl-L-methionine:8-amino-7-oxononanoate aminotransferase; 7,8-diaminonanoate transaminase; 7,8-diaminononanoate transaminase; DAPA transaminase; 7,8-diaminopelargonic acid aminotransferase; DAPA aminotransferase; 7-keto-8-aminopelargonic acid; diaminopelargonate synthase; 7-keto-8-aminopelargonic acid aminotransferase
Class: Transferases > Transferring nitrogenous groups > Transaminases (aminotransferases)

Reactions measured:
- S-Adenosyl-L-methionine + 8-Amino-7-oxononanoate <-> 7,8-Diaminononanoate + S-Adenosyl-4-methylthio-2-oxobutanoate
- 8-Amino-7-oxononanoate + S-Adenosylmethioninamine <-> 7,8-Diaminononanoate + S-Adenosyl-3-methylthiopropanal
- S-Adenosyl-L-methionine + 7-Amino-8-oxononanoate <-> 7,8-Diaminononanoate + S-Adenosyl-4-methylthio-2-oxobutanoate
- Pyridoxal phosphate + S-Adenosyl-L-methionine <-> Pyridoxamine phosphate + S-Adenosyl-4-methylthio-2-oxobutanoate
- Pyridoxal phosphate + Sinefungin <-> Unknown + Pyridoxamine phosphate